Mill2 (MGI:MGI:2179989)
Organism: Mus musculus
Type: Gene Ontology causal activity model

Annotated activities:
- Mill2 has protein binding; input B2m [physical interaction: PMID 16920948]
Other statements:
- Mill2 (located in external side of plasma membrane) [direct assay: PMID 16920948]